cucumisin
EC 3.4.21.25
Class: Hydrolases > Acting on peptide bonds (peptidases) > Serine endopeptidases
Also called: euphorbain; solanain; hurain; tabernamontanain

Reaction
- Hydrolysis of proteins with broad specificity

Comment
- From the sarcocarp of the musk melon (Cucumis melo). In peptidase family S8 (subtilisin family). Other endopeptidases from plants, which are less well characterized but presumably of serine-type, include euphorbain from Euphorbia cerifera [6], solanain from horse-nettle Solanum elaeagnifolium [1], hurain from Hura crepitans [2] and tabernamontanain from Tabernamontana grandiflora [3].

History
- EC 3.4.21.25 created 1978 (EC 3.4.21.56 created 1972 as EC 3.4.99.7 transferred 1989 to EC 3.4.21.56, deleted 1992, EC 3.4.99.9 created 1972 deleted 1992, EC 3.4.99.21 created 1972 deleted 1992, EC 3.4.99.23 created 1972 deleted 1992, all covered by EC 3.4.21.25)

References
- Greenberg DM and Winnick T. Plant proteases. I. Activation-inhibition reactions. J Biol Chem 135:761-773 (1940)
- Jaffe WG. Hurain, a new plant protease from Hura crepitans. J Biol Chem 149:1-7 (1943)
- Jaffe WG. A new vegetable proteolytic enzyme of the papain class. Rev Brasil Biol 3:149-157 (1943)
- Kaneda M and Tominaga N. Isolation and characterization of a proteinase from the sarcocarp of melon fruit. J Biochem (Tokyo) 78:1287-96 (1975) PMID:5423
- Kaneda M et al. Amino acid sequence around the reactive serine of cucumisin from melon fruit. J Biochem (Tokyo) 95:825-9 (1984) PMID:6427203
- Lynn KR and Clevette-Radford NA. Two proteases from the latex of Elaeophorbia drupifera. Phytochemistry 24:2843-2845 (1985)
- Kaneda N et al. Specificity of cucumisin in hydrolysis of peptide thiobenzyl esters. Agric Biol Chem 50:1075-1076 (1986)
